Pathway figure: Proinflammatory role of extracellular interleukin (IL)-1A
Paper: HMGB1, IL-1α, IL-33 and S100 proteins: dual-function alarmins. Damien Bertheloot, et al. Cell Mol Immunol. 2017 Jan;14(1):43-64. PMC5214941, F2
Candidate Homo sapiens genes, from OCR of the figure and alias matching: HAX1, IL1R1, IL1R2

Caption: Proinflammatory role of extracellular interleukin (IL)-1α. IL-1α precursor (pIL-1α) is constitutively expressed in most resting nonhematopoietic cells. In these cells, IL-1α is primarily localized in the nucleus, where it promotes gene expression by acting as a transcription factor (1). IL-1α nuclear transport depends on its interaction with HS1-associated protein X-1 (HAX-1) (2). In stimulated cells, pIL-1α is processed by the membrane-bound protease calpain, a calcium-dependent cysteine protease, before active release into the extracellular space through a noncanonical vesicular pathway (3). Interestingly, HAX-1 was also found to interact with the cleaved IL-1α N-terminal domain, suggesting its independent nuclear function (2). pIL-1α processing is inhibited by the cytosolic expression of IL-1 receptor-2 (IL-1R2) that binds to pIL-1α and thereby prevents its interaction with calpain and its subsequent secretion (4). However, active caspase-1 cleaves IL-1R2 and thereby enables pIL-1α processing. pIL-1α can also be passively released from damaged cells and, similar to mature IL-1α, interacts with IL-1 receptor-1 (IL-1R1) (5). In addition to being released in the extracellular space, IL-1α can be displayed at the plasma membrane, where it activates IL-1R1-expressing juxtaposing cells (6). Once sensed by IL-1R1, soluble or membrane-bound IL-1α induces the recruitment of the accessory receptor IL-1R3 and triggers proinflammatory signaling pathways (7).
